Altered, Gene Expression leads to Altered, Protein Production
Key event relationship 1298, AOP-Wiki
Upstream event: Altered, Gene Expression
Downstream event: Altered, Protein Production

Part of:
- Estrogen receptor activation leading to breast cancer (AOP 200)